Relations of Homo sapiens LINC01001 in Comparative Toxicogenomics Database, through Pathway Commons

LINC01001 is affected by acrylamide [PMID 32763439].